Regulon: Glycine regulon
Organism: Streptococcus pyogenes M1 GAS
Source: RegPrecise 3
Regulator type: RNA regulatory element
Size: 1 genes in 1 operons
Method: comparative genomics reconstruction; positions are relative to the first gene's start codon
Biological process: Glycine metabolism
Effector: Glycine
Regulator family: RF00504
Regulog: Glycine - Streptococcaceae

Regulated operons:
- glyP. Element: GATGTCATGCAGGAG... at -294 (score 22.5); GACGGACTTCTGGAG... at -213 (score 70.6). Genes: glyP (SPy1270): Sodium/glycine symporter GlyP.
